Riboflavin biosynthesis in Coxiella burnetii (strain Dugway 5J108-111)

Class: Cofactor biosynthesis

Sub-pathway: riboflavin from 2-hydroxy-3-oxobutyl phosphate and 5-amino-6-(D-ribitylamino)uracil
Step 1 of 2: 6,7-dimethyl-8-ribityllumazine synthase, gene ribH (CBUD_0659), UniProt A9KC67, EC 2.5.1.78
  (2S)-2-hydroxy-3-oxobutyl phosphate + 5-amino-6-(D-ribitylamino)uracil = 6,7-dimethyl-8-(1-D-ribityl)lumazine + phosphate + 2 H2O + H(+) [RHEA:26152]
  Evidence for the pathway: by sequence model
